RHEA:35615: hydroxyacetone + NAD(+) = methylglyoxal + NADH + H(+)

Left side:
- hydroxyacetone: CHEBI:27957; formula C3H6O2, charge 0; SMILES CC(=O)CO
- NAD(+) [NAD(1−)]: CHEBI:57540; formula C21H26N7O14P2, charge -1; SMILES NC(=O)c1ccc[n+]([C@@H]2O[C@H](COP(=O)([O-])OP(=O)([O-])OC[C@H]3O[C@@H](n4cnc5c(N)ncnc54)[C@H](O)[C@@H]3O)[C@@H](O)[C@H]2O)c1
Right side:
- methylglyoxal: CHEBI:17158; formula C3H4O2, charge 0; SMILES CC(=O)C=O
- NADH [NADH(2−)]: CHEBI:57945; formula C21H27N7O14P2, charge -2; SMILES NC(=O)C1=CN([C@@H]2O[C@H](COP(=O)([O-])OP(=O)([O-])OC[C@H]3O[C@@H](n4cnc5c(N)ncnc54)[C@H](O)[C@@H]3O)[C@@H](O)[C@H]2O)C=CC1
- H(+) [hydron]: CHEBI:15378; formula H, charge 1; SMILES [H+]
Reaction SMILES (left to right): CC(=O)CO.NC(=O)C1=CC=C[N+]([C@@H]2O[C@H](COP(=O)([O-])OP(=O)([O-])OC[C@H]3O[C@@H](N4C=NC5=C4N=CN=C5N)[C@H](O)[C@@H]3O)[C@@H](O)[C@H]2O)=C1>>[H]C(=O)C(C)=O.NC(=O)C1=CN([C@@H]2O[C@H](COP(=O)([O-])OP(=O)([O-])OC[C@H]3O[C@@H](N4C=NC5=C4N=CN=C5N)[C@H](O)[C@@H]3O)[C@@H](O)[C@H]2O)C=CC1.[H+]
Status: approved, chemically balanced.
Gene Ontology function: GO:0004022 alcohol dehydrogenase (NAD+) activity
Cross-references: EcoCyc RXN0-5213; MetaCyc RXN0-5213; KEGG R10718
Comment: Reaction catalyzed by methylglyoxal reductase (NADH-dependent)
Specific form of: a primary alcohol + NAD(+) = an aldehyde + NADH + H(+) (RHEA:10736)

Enzymes curated in Swiss-Prot (1 proteins, 1 organisms):
- Escherichia coli (strain K12): ydjG, NADH-specific methylglyoxal reductase (P77256; experimental; PMID:16813561)

Literature: PMID:16813561
